PTPN6 (protein tyrosine phosphatase, non-receptor type 6)
Signalling relations curated in SPIKE. Organism: Homo sapiens.

Upstream: PTPN6 regulates (effect not stated) PTPN6 by dephosphorylation [Bouchard 1994, PMID 7518460]
Upstream: ABL1 activates (+) PTPN6 by phosphorylation [Kharbanda 1996, PMID 8692915] [Colicelli 2010, PMID 20841568]
Upstream: NF-Y inhibits (-) PTPN6 by transcription regulation [Xu 2001, PMID 11376946]
Downstream: PTPN6 regulates (effect not stated) KIT by dephosphorylation [Yi 1993, PMID 7684496]
Downstream: PTPN6 inhibits (-) CD247 by dephosphorylation [Sozio 2004, PMID 14672952]
Downstream: PTPN6 activates (+) CTNND1. Extracted automatically from Kegg XML filespath:hsa04520
Downstream: PTPN6 inhibits (-) IL2RB by dephosphorylation [Migone 1998, PMID 9520455]
Downstream: PTPN6 inhibits (-) JAK1 by dephosphorylation [Migone 1998, PMID 9520455]
Downstream: PTPN6 regulates (effect not stated) CTNND1 by dephosphorylation [Keilhack 2000, PMID 10835420]
Downstream: PTPN6 regulates (effect not stated) PTPN6 by dephosphorylation [Bouchard 1994, PMID 7518460]
Downstream: PTPN6 inhibits (-) LCP2 by dephosphorylation [Mizuno 2005, PMID 15668918]
Downstream: PTPN6 inhibits (-) STAT5A by dephosphorylation [Paling 2002, PMID 12220225]
Downstream: PTPN6 inhibits (-) STAT5B by dephosphorylation [Paling 2002, PMID 12220225]
Downstream: PTPN6 inhibits (-) BLNK by dephosphorylation [Mizuno 2000, PMID 10903736]
Downstream: PTPN6 inhibits (-) CD72 by dephosphorylation [Wu 1998, PMID 9740800]
Downstream: PTPN6 inhibits (-) JAK3 by dephosphorylation [Migone 1998, PMID 9520455]
Downstream: PTPN6 inhibits (-) CSF2RB by dephosphorylation [Yi 1993, PMID 8246974]
Downstream: PTPN6 inhibits (-) JNK by dephosphorylation [Ramachandran 2011, PMID 21357539]
Downstream: PTPN6 inhibits (-) JAK. Extracted automatically from Kegg XML filespath:hsa04630
Interacts with: TFG [PMID 15557341]; LCP2 (IP) [PMID 16189514]; CEACAM1 (IP) [PMID 16189514]; ZAP70 (IP) [PMID 16189514]; VAV1 (IP) [PMID 16189514]; LAIR1 (IP) [PMID 10660620, 16189514]; CD5 [PMID 10082557]; PIK3R6 (Y2H) [PMID 10660620]; EPOR [PMID 7228577]; TYK2 (IP) [PMID 16189514]; FCGR2B (IP) [PMID 9148918, 16189514]; KHDRBS1 (Y2H) [PMID 9045636, 17145710]; SSTR2 (IP) [PMID 16189514]; TNFRSF1A (IP) [PMID 16189514]; SYK (IP) [PMID 16189514]; IFNAR1 (IP) [PMID 16189514]; NTRK1 (IP) [PMID 15557341]; CD22 (Y2H) [PMID 7618087, 8627166, 17145710]; CDH2 [PMID 19167335]; PILRB [PMID 11812650]; ESR1 [PMID 7539106]; CAV1 (IP) [PMID 12176037, 16189514]; CSF2RB [PMID 8246974]; EGFR [PMID 9287352]; BLNK (IP) [PMID 10903736, 16189514]
Interacts with: SIRPA (IP) [PMID 16189514]; KIR2DL3 [PMID 9148918]; CXCR4 (IP) [PMID 16189514]; DDX5 [PMID 9045636]; MAP3K4 [PMID 15601262]; LCK (IP) [PMID 16189514]; KIT [PMID 9528781]; GRB2 (IP) [PMID 10660620, 16189514]; IL2RB [PMID 9973481]; PILRA (Y2H) [PMID 17145710]; ROS1 [PMID 17416557]; CD33 (IP) [PMID 16189514]; CD79A [PMID 7539038]; GAB2 [PMID 11812650]; CD72 (IP) [PMID 11356834, 16189514]